Ketamine ameliorates depressive-like behaviors in mice through increasing glucose uptake regulated by the ERK/GLUT3 signaling pathway
Ketamine ameliorates depressive-like behaviors in mice through increasing glucose uptake regulated by the ERK/GLUT3 signaling pathway. Xin Ouyang, et al. Sci Rep. 2021;11:18181. PMC8437933, F7

Flowchart of experimental setup.

Possible Homo sapiens genes, matched automatically to the figure's text: NSF, FST, TST
